a 5'-end phospho-adenosine-phospho-ribonucleoside in mRNA (cpd42945) in ModelSEED biochemistry

Formed in:
- H2O + a 5'-end NAD(+)-phospho-ribonucleoside in mRNA <=> 2 H+ + Nicotinamide ribonucleotide + a 5'-end phospho-adenosine-phospho-ribonucleoside in mRNA (rxn54950)
- H2O + a 5'-end FAD-phospho-ribonucleoside in mRNA <=> FMN + 2 H+ + a 5'-end phospho-adenosine-phospho-ribonucleoside in mRNA (rxn56352)
- H2O + a 5'-end CoA-ribonucleoside in mRNA <=> 2 H+ + Phosphopantetheine + a 5'-end phospho-adenosine-phospho-ribonucleoside in mRNA (rxn56353)